Organism: Arabidopsis thaliana
Source: AraCyc PMN 17

Reaction steps:
1. L-glutamate + H2O + NAD+ <=> 2-oxoglutarate + ammonium + NADH + H+ (EC 1.4.1.2)
   enzyme: glutamate dehydrogenase (NADH-dependent), encoded by AT5G07440.1

Genes (3): GDH2, GDH3, GDH1

This is the pathway L-glutamate degradation I

Identifier: GLUTAMATE-DEG1-PWY
Pathway class: L-glutamate Degradation
References: PMID 11912240, 8643469, 9112779, 15032856, 11181711, 4147773, 1975578

Summary:
Supporting evidence for this pathway in Arabidopsis thaliana col: This pathway is on the list of Ubiquitous Plant Pathways (UPP) that was generated for the COMET project, which includes pathways that are thought to be present in all or most land plants. All UPP pathways are automatically imported into databases regardless of Pathologic predictions. Summary from MetaCyc: In this pathway L-glutamate is deaminated by an NAD-linked dehydrogenase, forming ammonia and 2-oxoglutarate, which is then fed to the TCA cycle I (prokaryotic). The pathway is found in microbes and plants. The deamination of L-glutamate is a key reaction not only in the degradation of L-glutamate, but also in the degradation of several other amino acids. L-arginine, L-glutamine, L-histidine, and L-proline are all converted to L-glutamate during their catabolism [PMID 3289795]. The enzymes catalyzing the deamination of L-glutamate are the ubiquitous glutamate dehydrogenases (GDHs). GDHs catalyze a reversible reaction, and are involved in both the anabolic function of glutamate biosynthesis and the catabolic function of glutamate utilization, depending on the organism and the conditions. In some organisms, a single enzyme can catalyze both functions under different physiological conditions. Most of the prokaryotic enzymes can use either NAD+ (EC 1.4.1.2) or NADP+ (EC 1.4.1.4) [PMID 4147773]. Although the NADP+-specific enzymes are capable of catalyzing a reversible reaction, they are believed to take part only in the anabolic reactions of glutamate biosynthesis, and thus included in L-glutamate biosynthesis III. In yeast cells the amino group of glutamate and the amide group of glutamine are the source of nitrogen for all other macromolecules [PMID 1975578]. In order to provide ammonia for the synthesis of glutamine during growth on glutamate-yielding nitrogen sources, cells degrade glutamate into ammonia. The main pathway for Saccharomyces cerevisiae glutamate degradation is catalyzed by the NAD-dependent glutamate dehydrogenase encoded by GDH2 [PMID 1975578]. Plants have multiple forms of GDH enzymes. NAD(H)-specific enzymes are localized in the mitochondria, while NADP(H)-specific enzymes are associated with the chloroplasts [PMID 9112779]. Under severe carbon shortage conditions, plants convert L-glutamate to 2-oxoglutarate via this pathway, also known as the GDH shunt. 2-oxoglutarate then enters the TCA cycle I (prokaryotic) and carbon metabolism. Plant mutants lacking this capability have inhibited growth, especially under stress when carbon metabolism is in intense demand [PMID 8643469]. The GDH shunt, together with the ammonia assimilation cycle (see superpathway of ammonia assimilation (plants)), play important role in the maintenance of carbon and nitrogen balance in plants. The GDH shunt is also thought to play a role in maintaining the internal glutamate concentration which is remarkably constant in Arabidopsis leaves. some organisms posses a glutamate dehydrogenase that can utilize both NAD and NADP as a cofactor. these enzyme are described in the pathway L-glutamate degradation X.
